SYCE1L (Homo sapiens): relations recorded in Comparative Toxicogenomics Database

SYCE1L is affected by aflatoxin B1 [PMID 27153756]; benzo[a]pyrene [PMID 27901495]; bisphenol A [PMID 31601247]; cisplatin [PMID 27392435]; cyclosporin A [PMID 27989131]; rotenone [PMID 29331484]; valproic acid [PMID 25979313, 29154799].